Tutorial Pathway (PW124463)

Organism: Cannabis sativa
Category: Metabolic

Compounds and other labels in the diagram
L-Tyrosine; N-Hydroxy-L-tyrosine; Oxygen; Water